MNXR112247: trans,trans,cis-geranylgeranyl-diphosphate:isopentenyl-diphosphate geranylgeranylcistransferase

Reaction: (2Z,6E,10E)-geranylgeranyl diphosphate + 3 H(+) + isopentenyl diphosphate = diphosphate + ditrans,polycis-pentaprenyl diphosphate
Mass and charge balanced.
Compounds:
- (2Z,6E,10E)-geranylgeranyl diphosphate (MNXM1102546; chebi:62639), C20H33O7P2, charge -3, SMILES CC(C)=CCC/C(C)=C/CC/C(C)=C/CC/C(C)=C\COP(=O)([O-])OP(=O)([O-])[O-]
- H(+) (MNXM1; mnx:PROTON), H, charge 1, SMILES [H+]
- isopentenyl diphosphate (MNXM83; chebi:128769), C5H9O7P2, charge -3, SMILES C=C(C)CCOP(=O)([O-])OP(=O)([O-])[O-]
- diphosphate (MNXM11; chebi:33019), HO7P2, charge -3, SMILES [H]OP(=O)([O-])OP(=O)([O-])[O-]
- ditrans,polycis-pentaprenyl diphosphate (MNXM7283; chebi:81086), C25H44O7P2, charge 0, SMILES CC(C)=CCC/C(C)=C/CC/C(C)=C/CC/C(C)=C\CC/C(C)=C\COP(=O)(O)OP(=O)(O)O
EC numbers: 2.5.1.-; 2.5.1.31 (ditrans,polycis-undecaprenyl-diphosphate synthase [(2E,6E)-farnesyl-diphosphate specific])

The same reaction in each source database:
- KEGG R08748 (trans,trans,cis-geranylgeranyl-diphosphate:isopentenyl-diphosphate geranylgeranylcistransferase; geranylneryl-diphosphate:isopentenyl-diphosphate geranylnerylcistransferase): trans,trans,cis-Geranylgeranyl diphosphate + Isopentenyl diphosphate <=> di-trans,poly-cis-Pentaprenyl diphosphate + Diphosphate
- ModelSEED rxn06932 (geranylgeranyl transferase type II beta subunit, putative / RAB geranylgeranyltransferase beta subunit, putative; Geranylgeranyl diphosphate:Isopentenyl diphosphate geranylgeranyl; R_R05556_c; transferase): Isopentenyldiphosphate + trans,trans,cis-Geranylgeranyl diphosphate = PPi + H+ + Dehydrodolichol diphosphate
- ModelSEED rxn14061 (trans,trans,cis-geranylgeranyl-diphosphate:isopentenyl-diphosphate geranylgeranylcistransferase; R08748; geranylneryl-diphosphate:isopentenyl-diphosphate geranylnerylcistransferase; geranylneryl-diphosphate:isopentenyl-diphosphategeranylnerylcistransferase; trans,trans,cis-geranylgeranyl-diphosphate:isopentenyl-diphosphate; trans,trans,cis-geranylgeranyl-diphosphate:isopentenyl-diphosphategeranylgeranylcistransferase): Isopentenyldiphosphate + trans,trans,cis-Geranylgeranyl diphosphate = PPi + H+ + ditrans,dicis-Pentaprenyl diphosphate
- ModelSEED rxn33834 (trans,trans,cis-geranylgeranyl-diphosphate:isopentenyl-diphosphate; geranylneryl-diphosphate:isopentenyl-diphosphate geranylnerylcistransferase; geranylneryl-diphosphate:isopentenyl-diphosphategeranylnerylcistransferase; rxn1014_p; trans,trans,cis-geranylgeranyl-diphosphate:isopentenyl-diphosphate geranylgeranylcistransferase; trans,trans,cis-geranylgeranyl-diphosphate:isopentenyl-diphosphategeranylgeranylcistransferase): Isopentenyldiphosphate + trans,trans,cis-Geranylgeranyl diphosphate = PPi + H+ + ditrans,dicis-Pentaprenyl diphosphate
